MNXR117345: epoxyqueuosine reductase

Reaction: an epoxyqueuosine34 in tRNA (MNXM13192) + a reduced two electron carrier (MNXM36) = queuosine34 in tRNAAsp (MNXM729084) + Acceptor (MNXM8975) + H2O (WATER)
Not balanced or not checked.
EC numbers: 1.17.99.6 (epoxyqueuosine reductase)

The same reaction in each source database:
- MetaCyc RXN-12104: a queuosine34 in tRNA + an oxidized electron carrier + H2O <= an epoxyqueuosine34 in tRNA + a reduced two electron carrier
